ORAI2 (ORAI calcium release-activated calcium modulator 2)
Signalling relations curated in SPIKE. Organism: Homo sapiens.

Interacts with: GDF9 (Y2H) [PMID 17145710]; SETDB1 (Y2H) [PMID 17145710]; COPS6 (Y2H) [PMID 16169070, 17145710]; UNC119 (IP) [PMID 16169070]; MED31 (IP) [PMID 16169070]